# DBX2 (developing brain homeobox 2)

Organism: Homo sapiens
Source: CollecTRI2
Regulator class: DNA-binding transcription factor
Content: signed links from curated resources and from text mining of abstracts (ExTRI2); counts in brackets are statements of an increase or a decrease

Activated targets (1):
- GLI1 (GLI family zinc finger 1): ExTRI2; PMID 30833799
